FRMD5 (Homo sapiens): relations recorded in Comparative Toxicogenomics Database
This database curates links between chemicals and genes. Its gene-to-gene pairs are inferred by rule, often only because both genes are linked to the same chemical, so the cited papers may not show a direct effect.

FRMD5 has its expression controlled by NOG [PMID 27188386]; TGFB1 [PMID 30165855].
FRMD5 is affected by (+)-catechin [PMID 24763279]; 17beta-estradiol [PMID 30165855]; Arsenic [PMID 25304211]; CH-223191 [PMID 28655636]; N(alpha)-methyl-L-tryptophan [PMID 31054353]; aflatoxin B1 [PMID 21641981, 27153756, 30157460]; aldehyde [PMID 25014914]; amiodarone [PMID 19774075]; benzo[a]pyrene [PMID 21714911, 22316170, 26238291]; benzo[a]pyrene diol epoxide I [PMID 20382639]; butanal [PMID 26079696]; copper(II) sulfate [PMID 19549813]; cyclosporin A [PMID 25562108]; cylindrospermopsin [PMID 24921660]; dorsomorphin [PMID 27188386]; doxorubicin [PMID 29803840]; fonofos [PMID 22847954]; irinotecan [PMID 18927307]; methotrexate [PMID 24449571]; methylmercury chloride [PMID 28001369]; nickel sulfate [PMID 22714537]; paracetamol [PMID 22230336, 26690555, 29067470, 33387578]; parathion [PMID 22847954]; pentanal [PMID 26079696]; phenylmercury acetate [PMID 26272509, 27188386].
FRMD5 is affected by potassium chromate [PMID 22714537]; propanal [PMID 26079696]; quercetin [PMID 21632981]; silicon dioxide [PMID 25895662]; sunitinib [PMID 31533062]; temozolomide [PMID 31758290]; terbufos [PMID 22847954]; trichostatin A [PMID 24935251, 26272509, 27188386]; triclosan [PMID 30510588]; tris(2-butoxyethyl) phosphate [PMID 29024780]; valproic acid [PMID 21427059, 23179753, 24935251, 26272509, 27188386, 29154799].